# PTGER2, prostaglandin E receptor 2 (subtype EP2), 53kDa (Macaca mulatta)

Lipid-related gene in the LIPID MAPS Proteome Database (LMP014725). Gene ID 708024. UniProt F7HTJ6.

Alternate names: prostaglandin E2 receptor EP2 subtype;
Map Location: chromosome:7
Similarity: Belongs to the G-protein coupled receptor 1 family.
KEGG pathways: cAMP signaling pathway; Inflammatory mediator regulation of TRP channels; Neuroactive ligand-receptor interaction
GO function: prostaglandin E receptor activity (IEA)
GO process: adenylate cyclase-activating G-protein coupled receptor signaling pathway (IEA); cellular response to prostaglandin E stimulus (IEA); regulation of cell proliferation (IEA); response to lipopolysaccharide (IEA)
GO component: integral component of membrane (IEA)
Domains: G protein-coupled receptor, rhodopsin-like; GPCR, rhodopsin-like, 7TM; Prostanoid EP2 receptor; Prostanoid receptor